A KEGG ortholog group

Diseases
  Familial hyperinsulinemic hypoglycemia (H01267)

Functional classification
  KEGG Orthology (KO) > Brite Hierarchies > Protein families: signaling and cellular processes > Transporters
  Transporters > Solute carrier family (SLC) > SLC25: Mitochondrial carrier

This ortholog is solute carrier family 25, member 33/36.
KEGG ortholog K15116
Symbol: SLC25A33_36, RIM2

Genes in model organisms
  Homo sapiens (human): SLC25A36, SLC25A33
  Mus musculus (house mouse): Slc25a36, Slc25a33
  Drosophila melanogaster (fruit fly): Rim2
  Caenorhabditis elegans (nematode): T09F3.2
  Saccharomyces cerevisiae (budding yeast): RIM2
  Rattus norvegicus (rat): Slc25a36l1, Slc25a36, Slc25a33
  Danio rerio (zebrafish): slc25a33, slc25a36a, slc25a36b
  Schizosaccharomyces pombe (fission yeast): rim2

Cross-references
  GO: 0015218
  TC: 2.A.29.10.4

References
  Wang B et al. HuBMSC-MCP, a novel member of mitochondrial carrier superfamily, enhances dendritic cell endocytosis. Biochem Biophys Res Commun 314:292-300 (2004) doi:10.1016/j.bbrc.2003.12.071
